Adenoviridae endopeptidase
KEGG ortholog K26012
Symbol: L3
EC: 3.4.22.39

Pathways
- Virion - Adenovirus (map03267)

Functional classification
- KEGG Orthology (KO) > Brite Hierarchies > Protein families: metabolism > Peptidases and inhibitors
- KEGG Orthology (KO) > Brite Hierarchies > Viral protein families > Viral proteins
- Enzymes > 3. Hydrolases > 3.4  Acting on peptide bonds (peptidases) > 3.4.22  Cysteine endopeptidases > 3.4.22.39  adenain
- Peptidases and inhibitors > Cysteine peptidases > Family C5
- Viral proteins > dsDNA viruses > Human adenovirus

References
- Ishiko H et al. Novel human adenovirus causing nosocomial epidemic keratoconjunctivitis. J Clin Microbiol 46:2002-8 (2008) PMID:18385435
- Ruzindana-Umunyana A et al. Substrate specificity of adenovirus protease. Virus Res 89:41-52 (2002) PMID:12367749
